MNXR193167: reaction in the MetaNetX namespace

Reaction: 5alpha-androstan-1,3,17-trione + a reduced two electron carrier = 17beta-hydroxyandrostan-1,3-dione + Acceptor
Not balanced or not checked.
Compounds:
- 5alpha-androstan-1,3,17-trione (MNXM1120468; chebi:157755), C19H26O3, charge 0, SMILES C[C@]12C(=O)CC(=O)C[C@@H]1CC[C@@H]1[C@@H]2CC[C@]2(C)C(=O)CC[C@@H]12
- a reduced two electron carrier (MNXM36; metacycM:Donor-H2), H4*, charge 0, SMILES [H][*]([H])([H])[H]
- 17beta-hydroxyandrostan-1,3-dione (MNXM150259; chebi:157749), C19H28O3, charge 0, SMILES C[C@]12CC[C@H]3[C@@H](CC[C@H]4CC(=O)CC(=O)[C@@]43C)[C@@H]1CC[C@@H]2O
- Acceptor (MNXM8975; keggC:C00028)
EC numbers: 1.1.1

The same reaction in each source database:
- MetaCyc RXN-21489: 17-hydroxyandrostan-1,3-dione + an oxidized electron carrier => androstan-1,3,17-trione + a reduced two electron carrier
